VEGF (vascular endothelial growth factor)‐angiogenesis signaling and cell cycle regulation pathways
POT1 and Damage Response Malfunction Trigger Acquisition of Somatic Activating Mutations in the VEGF Pathway in Cardiac Angiosarcomas. Oriol Calvete, et al. J Am Heart Assoc. 2019 Sep 17;8(18):e012875. PMC6818007, Figure 3

VEGF (vascular endothelial growth factor)‐angiogenesis signaling and cell cycle regulation pathways. VEGF signaling is a growth factor pathway to stimulate vasculogenesis and angiogenesis. A, MAPK/ERK signaling regulates cell proliferation. B, AKT/PI3K signaling is related to protein synthesis and cell cycle signaling. Locations of anti–P‐ERK and anti–P‐S6 used in IHC studies are also shown in the pathway (white arrows). C, Damage‐signaling pathway. AKT/PI3K signaling inhibits apoptosis, senescence, and cell cycle arrest through inhibition of FOXO, which in turn positively regulates p21 and p27 activity.

Candidate Homo sapiens genes, from OCR of the figure and alias matching: VEGFA, KDR, EGFR, POT1, SRC, PLCG1, NRG2, MYC, ITGAV, TP53, MTOR, ATM, CDK1, CDK2, ATR, RICTOR
